Caption: Mechanism of HDAC3-dependent expression of STING in β-estradiol-ERα-mediated endometrial tumorigenesis. In endometrial cancer, the stimulation of interferon genes STING decreased in EC, which is a key regulator of cell proliferation, apoptosis, and fate. Activating the STING signaling pathway can decrease proliferation and induce apoptosis in EC cells. Moreover, HDAC3-selective inhibition preferentially inhibits proliferation, facilitates apoptosis in EC, and derepresses STING expression, whereas β-estradiol-ERα, one of the highest risk factors of EC, might facilitate the repression of STING. In endometrial cancer cells, knockdown or inhibition of the HDAC3 by an HDAC3-selective inhibitor RGFP966 increases STING expression, thereby inhibiting tumorigenesis. Mechanically, we identified that β-estradiol-ERα recruited HDAC3 and induced the deacetylation of histone 3 lysine 4 by binding to the STING promoter, thereby reducing the expression of STING. These findings suggest a novel molecular mechanism underlying HDAC3, and the subsequent STING suppression constitutes an important regulatory loop that promotes ERα-driven endometrial tumorigenesis, and the use of HDAC3-selective inhibitors may be an effective treatment for endometrial cancer.
Paper: Histone Deacetylase 3 Governs β-Estradiol-ERα-Involved Endometrial Tumorigenesis via Inhibition of STING Transcription. Guofang Chen, et al. Cancers (Basel). 2022 Oct;14(19):4718. PMC9563443, F7
Pathway figure: Histone Deacetylase 3 Governs Beta-Estradiol-ERAlpha-Involved Endometrial Tumorigenesis via Inhibition of STING Transcription
